palmitoleate biosynthesis

Organism: Saccharomyces cerevisiae S288C
Source: YeastCyc 27.5

Identifier: PWY3O-1801
Synonyms: palmitoleic acid biosynthesis; monounsaturated fatty acid biosynthesis; unsaturated fatty acid biosynthesis
Pathway class: Palmitoleate Biosynthesis
Linked pathways: palmitoyl-CoA -> palmitate biosynthesis (cytoplasm)
Evidence: computational, experimental
References: PMID 16920014, 1978720, 2674136, 8530368

Summary:
Unsaturated fatty acids are essential for all eukaryotes; they are key components of cellular membranes and are used for energy storage. While most eukaryotes can synthesize polyunsaturated fatty acids, Saccharomyces cerevisiae can only form monounsaturated fatty acids, primarily palmitoleate (16:l) and oleate (18:1) (palmitoleate biosynthesis and oleate biosynthesis).

The monounsaturated fatty acids, palmitoleate (16:l) and oleate (18:1) are formed by the introduction of a single carboUnsaturated fatty acids are essential for all eukaryotes; they are key components of cellular membranes and are used for energy storage. While most eukaryotes can synthesize polyunsaturated fatty acids, Saccharomyces cerevisiae can only form monounsaturated fatty acids, primarily palmitoleate (16:l) and oleate (18:1). n - carbon double bond into the saturated fatty acyl-CoA, palmitoyl and stearoyl-CoA, respectively. OLE1 encodes the sole S. cerevisiae delta-9 fatty acid desaturase, an ER membrane-bound protein that is required for the production of monounsaturated fatty acids [PMID 1978720]. Ole1p catalyzes the formation of a double bond between carbons 9 and 10 (denoted by delta-9) in the cis configuration. Other fungi and eukaryotes have additional fatty acid desaturases that can produce double bonds in the delta12 and delta15 position. 

The Ole1p sequence is similar to homologs in rat and human (SCD1) over the majority of the protein, including a cluster of histidine residues that coordinate the binding of a diiron-oxo prosthetic group within the catalytic site (reviewed in [PMID 16920014]). The rat and yeast proteins are similar enough that exogenously expressed rat protein can rescue an ole1 null mutant [PMID 1978720]. However, Ole1p has an additional C-terminal, 113 amino acid extension (relative to the rat protein), which encodes a cytochrome b5-like domain not found in mammalian desaturases. In animal cells, cytochrome b5 is thought to be the electron donor for fatty acid desaturation. In contrast, the yeast cytochrome b5 (Cyb5) is dispensable for the synthesis of unsaturated fatty acids because Ole1p contains inherent electron donor activity. The rat protein is unable to rescue an ole1 cyb5 double mutant [PMID 8530368].

OLE1 is highly regulated at the levels of both transcription and mRNA stability (reviewed in [PMID 16920014] and [PMID 17087771]). OLE1 transcription is decreased in response to high fatty acid levels [PMID 2687232, 1556107] and increased in response to low oxygen [PMID 10318903] and low temperature [PMID 11855848]. Much of the transcriptional regulation is mediated by two homologous ER membrane-bound transcription factors, Spt23p and Mga2p. In response to stimuli, both Spt23p and Mga2p are activated by ubiquitin-dependent processing into their soluble forms, and then targeted to the nucleus [PMID 9927444, 11007476, 11557770]. Independent of the transcriptional regulation, OLE1 mRNA is also stabilized under fatty acid free conditions and destabilized when fatty acids are added to the growth medium [PMID 8824209]. Mga2p, but not Spt23p, contributes to the regulation of OLE1 mRNA stability [PMID 15220333].

Steps:
1. palmitoyl-CoA + 2 ferrocytochrome b5 + oxygen + 2 H+ => palmitoleoyl-CoA + 2 ferricytochrome b5 + 2 H2O (EC 1.14.19.1; RXN-10664)
   enzyme: palmitoyl-CoA 9-desaturase, encoded by OLE1 (YGL055W); evidence: experimental, PMID 2674136
2. palmitoleoyl-CoA + H2O => H+ + palmitoleate + coenzyme A (EC 3.1.2.20; RXN-10662)
   no enzyme is linked to this step in the database

Genes (1): OLE1
